Pathway: AMP biosynthesis via salvage pathway
Organism: Neisseria meningitidis

Class: Purine metabolism

Sub-pathway: AMP from ADP
Step 1 of 1: Adenylate kinase, gene adk, UniProt P0DH56, EC 2.7.4.3
  AMP + ATP = 2 ADP [RHEA:12973]
  Location: Cytoplasm
  Evidence for the pathway: by sequence model
